Hypothetical model of Cl− homeostasis regulated by taurine and WNK-SPAK/OSR1 signaling during perinatal periods
Taurine Inhibits K+-Cl− Cotransporter KCC2 to Regulate Embryonic Cl− Homeostasis via With-no-lysine (WNK) Protein Kinase Signaling Pathway. Koichi Inoue, et al. J Biol Chem. 2012 Jun 15;287(25):20839-20850. PMC3375508, F7

Hypothetical model of Cl− homeostasis regulated by taurine and WNK-SPAK/OSR1 signaling during perinatal periods. To control the excitatory/inhibitory balance mediated by GABA, [Cl−]i is regulated by activation of the WNK-SPAK/OSR1 signaling pathway via KCC2 inhibition and possibly NKCC1 activation (, , ). In immature neurons, taurine is taken up into cells through TauT and activates WNK-SPAK/OSR1 signaling (left). Red arrows and T-shaped bars indicate activation and inactivation, respectively. Later (possibly a while after birth), this activation pathway induced by taurine diminishes, resulting in release of KCC/NKCC activity (right), whereas SPAK/OSR1 signaling recovers somewhat upon adulthood. Interestingly, in contrast to kinase signaling leading to KCC2 inhibition, other kinases are also known to facilitate KCC2 activity (see “Discussion”).
